Reaction: Malonyl-CoA + Pelargonidin 3-O-glucoside <-> Coenzyme A + Pelargonidin 3-O-(6-O-malonyl-beta-D-glucoside) (SABIO-RK)